Biosynthesis of nodularin in Nostoc sp. CENA543

Organism: Nostoc sp. CENA543 (NCBI taxon 1869241)
Biosynthetic class: NRPS, Type I; PKS
Locus: MF668122.1
Annotation: completeness unknown, quality questionable.

Compounds
nodularin: C41H60N8O10, 824.4432 Da; SMILES C/C=C\1/C(=O)N[C@H]([C@H](C(=O)N[C@@H](C(=O)N[C@@H]([C@@H](C(=O)N[C@H](CCC(=O)N1C)C(=O)O)C)/C=C/C(=C/[C@H](C)[C@H](CC2=CC=CC=C2)OC)/C)CCCN=C(N)N)C)C(=O)O

Genes, in cluster order
ndaI (ATP76236.1; 606 aa, - strand): NdaI. predicted role: transport
ndaH (ATP76237.1; 336 aa, - strand): NdaH. predicted role: biosynthetic, additional; domains 2-Hacid_dh_C
ndaG (ATP76238.1; 265 aa, - strand): NdaG
ndaF (ATP76239.1; 3483 aa, - strand): NdaF. predicted role: biosynthetic; domain order PKS_KS(Hybrid-KS) - PKS_AT - PP-binding - cMT - Aminotran_3 - Condensation_LCL - AMP-binding - PCP - Condensation_LCL
ndaE (ATP76240.1; 309 aa, - strand): NdaE. predicted role: biosynthetic, additional; domain order oMT
ndaD (ATP76241.1; 3903 aa, - strand): NdaD. predicted role: biosynthetic; domain order PKS_KS(Hybrid-KS) - PKS_AT - PKS_DH2 - cMT - PKS_KR - PKS_PP - PKS_KS(Hybrid-KS) - PKS_AT - PKS_DH2 - PKS_KR - PKS_PP
ndaC (ATP76242.1; 2652 aa, - strand): NdaC. predicted role: biosynthetic; domain order CAL_domain - PCP - PKS_KS(Hybrid-KS) - PKS_AT - cMT - PKS_KR - PKS_PP
ndaA (ATP76243.1; 2627 aa, + strand): NdaA. predicted role: biosynthetic; domain order AMP-binding - nMT - PCP - Condensation_DCL - AMP-binding - PCP
ndaB (ATP76244.1; 1284 aa, + strand): NdaB. predicted role: biosynthetic; domain order Condensation_LCL - AMP-binding - PCP

Assembly line
Modules named Unk have no recorded position, so they may be out of order or listed twice.
Module Unk01 on ndaF (NRPS type1): adenylation selecting glutamic acid [Structure-based inference; Sequence-based prediction; Mass spectrometry]
Module Unk02 on ndaA (NRPS type1): adenylation selecting threonine [Structure-based inference; Sequence-based prediction; Mass spectrometry]
Module Unk03 on ndaA (NRPS type1): adenylation selecting 3R-methyl-D-aspartic acid branched [Structure-based inference; Sequence-based prediction; Mass spectrometry]
Module Unk04 on ndaB (NRPS type1): adenylation selecting arginine [Structure-based inference; Sequence-based prediction; Mass spectrometry]

References: PMID 29062311